paerucumarin biosynthesis (MetaCyc pathway; reactions matched in BKMS-react)

1. (2S)-3-(4-hydroxyphenyl)-2-isocyanopropanoate + 2-oxoglutarate + O2 = (2E)-3-(4-hydroxyphenyl)-2-isocyanoprop-2-enoate + succinate + CO2 + H2O
   enzyme: L-tyrosine isonitrile desaturase (EC 1.14.20.9)
   note: natural substrates
   ids: MetaCyc RXN-19262; BRENDA BR52403
2. L-tyrosine + D-ribulose 5-phosphate = (2S)-3-(4-hydroxyphenyl)-2-isocyanopropanoate + hydroxyacetone + formaldehyde + phosphate + H2O
   enzyme: L-tyrosine isonitrile synthase (EC 4.1.99.24)
   note: natural substrates
   ids: MetaCyc RXN-19261; BRENDA BR52463
3. (2E)-3-(4-hydroxyphenyl)-2-isocyanoprop-2-enoate + dioxygen = (2E)-3-(3,4-dioxocyclohexa-1,5-dien-1-yl)-2-isocyanoprop-2-enoate + H2O
   enzyme: no enzyme assigned
   note: natural substrates
   ids: MetaCyc RXN-19263
4. (2E)-3-(3,4-dioxocyclohexa-1,5-dien-1-yl)-2-isocyanoprop-2-enoate + H+ = paerucumarin
   enzyme: no enzyme assigned
   note: natural substrates
   ids: MetaCyc RXN-19270
Gene names in square brackets are Swiss-Prot proteins with that EC number.